GLYCAM1: pathway-derived functional interactions
Reactome functional interaction network. Organism: Homo sapiens.

- GLYCAM1 is functionally linked, without direction, to [same complex, shared input] SELL.